Kim2011 - the genome scale reconstruction of the Vibrio vulnificus metabolic network - VvuMBEL943 (BioModels BIOMD0000001064): Reactions with no subsystem (part 1 of 2)
Organism: Vibrio vulnificus
943 reactions.

reaction | equation | compartment | EC | gene rule | PMID
R003 | A6P → HQ + bDG6P | cell | - | - | -
R002 | G6P ⇌ bDG6P | cell | - | - | -
R005 | bDG6P ⇌ F6P | cell | - | - | -
R004 | G6P ⇌ F6P | cell | - | - | -
R007 | F6P + ATP → FDP + ADP | cell | - | - | -
R008 | FDP → F6P + PI | cell | - | - | -
R044 | X5P + E4P ⇌ F6P + G3P | cell | - | - | -
R045 | G3P + S7P ⇌ E4P + F6P | cell | - | - | -
R568 | E4P + PEP → PI + a_3DDAH7P | cell | - | - | -
R569 | a_3DDAH7P → DQT + PI | cell | - | - | -
R570 | DQT → DHSK | cell | - | - | -
R571 | DHSK ⇌ a_34DHB | cell | - | - | -
R572 | DHSK + NADPH → SME + NADP | cell | - | - | -
R573 | SME + ATP → ADP + SME3P | cell | - | - | -
R574 | SME3P + PEP → a_3PSME + PI | cell | - | - | -
R575 | a_3PSME → PI + CHOR | cell | - | - | -
R576 | CHOR + GLN → GLU + PYR + AN | cell | - | - | -
R578 | AN + PRPP → PPi + NPRAN | cell | - | - | -
R579 | NPRAN → CPAD5P | cell | - | - | -
R580 | CPAD5P → CO2 + IGP | cell | - | - | -
R581 | IGP + SER → G3P + TRP | cell | - | - | -
R009 | FDP ⇌ G3P + DHAP | cell | - | - | -
R010 | DHAP ⇌ G3P | cell | - | - | -
R011 | G3P + PI + NAD ⇌ NADH + a_13PDG | cell | - | - | -
R012 | a_13PDG + ADP ⇌ a_3PG + ATP | cell | - | - | -
R014 | a_3PG ⇌ a_2PG | cell | - | - | -
R015 | a_2PG ⇌ PEP | cell | - | - | -
R016 | PEP + ADP → PYR + ATP | cell | - | - | -
R017 | SLAC + NAD ⇌ PYR + NADH | cell | - | - | -
R018 | PYR + LIPO → ADLIPO + CO2 | cell | - | - | -
R019 | COA + ADLIPO → DLIPO + ACCOA | cell | - | - | -
R021 | ATP + AC + COA ⇌ AMP + PPi + ACCOA | cell | - | - | -
R024 | ACCOA + OA → COA + CIT | cell | - | - | -
R025 | CIT ⇌ ICIT | cell | - | - | -
R026 | ICIT + NADP → NADPH + AKG + CO2 | cell | - | - | -
R027 | AKG + LIPO → SDLIPO + CO2 | cell | - | - | -
R028 | SDLIPO + COA → DLIPO + SUCCOA | cell | - | - | -
R020 | DLIPO + NAD → LIPO + NADH | cell | - | - | -
R472 | OIVAL + LIPO → S2MPDHL + CO2 | cell | - | - | -
R473 | S2MPDHL + COA → a_2MPPACOA + DLIPO | cell | - | - | -
R510 | GLUTCOA + DLIPO ⇌ COA + SGDHL | cell | - | - | -
R509 | a_2OAD + LIPO → SGDHL + CO2 | cell | - | - | -
R029 | ADP + PI + SUCCOA ⇌ ATP + SUCC + COA | cell | - | - | -
R030 | SUCC + FAD → FUM + FADH2 | cell | - | - | -
R031 | FUM + MKH2 → SUCC + MK | cell | - | - | -
R178 | NADH + MK → NAD + MKH2 | cell | - | - | -
R251 | DHAP + MKH2 ⇌ GL3P + MK | cell | - | - | -
R250 | DHAP + UQH2 ⇌ GL3P + UQ | cell | - | - | -
R252 | DHAP + DMKH2 ⇌ GL3P + DMK | cell | - | - | -
R179 | NADH + DMK → NAD + DMKH2 | cell | - | - | -
R032 | FUM + DMKH2 → SUCC + DMK | cell | - | - | -
R798 | DMK + SAM → MKH2 + SAH | cell | - | - | -
R339 | DOROA + MK ⇌ MKH2 + OROA | cell | - | - | -
R338 | DOROA + UQ ⇌ UQH2 + OROA | cell | - | - | -
R340 | OROA + PRPP ⇌ PPi + OMP | cell | - | - | -
R341 | OMP → CO2 + UMP | cell | - | - | -
R342 | ATP + UMP ⇌ ADP + UDP | cell | - | - | -
R356 | URA + PRPP ⇌ UMP + PPi | cell | - | - | -
R384 | UMP → URI + PI | cell | - | - | -
R367 | ATP + URI → ADP + UMP | cell | - | - | -
R369 | dATP + URI → dADP + UMP | cell | - | - | -
R297 | dATP + PYR ⇌ dADP + PEP | cell | - | - | -
R323 | dADP + ATP ⇌ dATP + ADP | cell | - | - | -
R368 | dATP + CYTD → dADP + CMP | cell | - | - | -
R331 | ATP + dAMP ⇌ ADP + dADP | cell | - | - | -
R802 | 0.863 dATP + 0.756 dGTP + 0.756 dCTP + 0.863 DTTP + 4.4 ATP → 4.4 ADP + 4.4 PI + 3.237 PPi + DNA | cell | - | - | -
R806 | 0.55 Protein + 0.031 DNA + 0.205 RNA + 0.091 PHOSPHOLIPID + 0.03 CAV + 0.034 LPS + 0.025 PEPTIDO + 0.025 GLYCOGEN + 46 ATP → BIOMASS + 46 ADP + 46 PI | cell | - | - | -
R114 | NANEU + PI ⇌ NADMA + PEP | cell | - | - | -
R110 | UDPNAG ⇌ NADMA + UDP | cell | - | - | -
R113 | NANEU ⇌ NADMA + PYR | cell | - | - | -
R115 | NADMA + PI ⇌ NADMA6P | cell | - | - | -
R117 | NAGA6P ⇌ NADMA6P | cell | - | - | -
R118 | NANEU9P + PI ⇌ NADMA6P + PEP | cell | - | - | -
R120 | UDPNAG + PEP → UDPNAGEP + PI | cell | - | - | -
R121 | UDPNAGEP + NADPH → UDPNAM + NADP | cell | - | - | -
R650 | UDPNAM + ALA + ATP → ADP + PI + UDPNAMA | cell | - | - | -
R651 | UDPNAMA + DGLU + ATP → UDPNAMAG + ADP + PI | cell | - | - | -
R652 | UDPNAMAG + MDAPIM + ATP → UDPMNLADGMD + ADP + PI | cell | - | - | -
R653 | UDPMNLADGMD + ALAALA + ATP → UDPMNLADGMDDADA + ADP + PI | cell | - | - | -
R654 | UDPMNLADGMDDADA + UDCP → UPPMNLADGMDDADA + UMP | cell | - | - | -
R655 | UPPMNLADGMDDADA + UDPNAG → UPPMNGNLADGMDDADA + UDP | cell | - | - | -
R656 | UPPMNGNLADGMDDADA + ATP + NH3 → UPPMNGNLADGNMDDADA + ADP + PI | cell | - | - | -
R657 | 5 GLY + UPPMNGNLADGNMDDADA → UPPMNGNLADGNMDG5DADA | cell | - | - | -
R658 | UPPMNGNLADGNMDG5DADA → UDCPP + PPEPTIDO | cell | - | - | -
R659 | PPEPTIDO + DALA → PEPTIDO + DALAxt | cell | - | - | -
R872 | DALAxt + Hxt → DALA | cell | - | - | -
R627 | ALA ⇌ DALA | cell | - | - | -
R628 | 2 DALA + ATP → ALAALA + ADP + PI | cell | - | - | -
R660 | UDCPP → UDCP + PI | cell | - | - | -
R134 | PEP + CO2 → OA + PI | cell | - | - | -
R034 | MAL + NAD ⇌ NADH + OA | cell | - | - | -
R135 | OA + ATP ⇌ PEP + ADP + CO2 | cell | - | - | -
R298 | GTP + PYR ⇌ GDP + PEP | cell | - | - | -
R299 | dGDP + PEP → dGTP + PYR | cell | - | - | -
R318 | dGTP → DG + H5P3O10 | cell | - | - | -
R295 | dGMP ⇌ DG + PI | cell | - | - | -
R313 | DG + PI ⇌ GN + DR1P | cell | - | - | -
R048 | DR1P ⇌ DR5P | cell | - | - | -
R046 | DR5P → G3P + ACAL | cell | - | - | -
R022 | ACAL + NAD → NADH + AC | cell | - | - | -
R106 | NAGA6P ⇌ GA6P + AC | cell | - | - | -
R131 | ATP + AC ⇌ PPi + AAD | cell | - | - | -
R130 | AAD + COA ⇌ AMP + ACCOA | cell | - | - | -
R108 | ACCOA + GA1P → NAGA1P + COA | cell | - | - | -
R109 | UTP + NAGA1P ⇌ UDPNAG + PPi | cell | - | - | -
R111 | UDPNAG ⇌ UDPNADMA | cell | - | - | -
R112 | UDPNADMA + 2 NAD → UDPNADMAU + 2 NADH | cell | - | - | -
R119 | NADMA + UDP ⇌ UDPNADMA | cell | - | - | -
R631 | C140ACP + UDPNAG → ACP + UDPG2AA | cell | - | - | -
R198 | MALCOA + ACP → MALACP + COA | cell | - | - | -
R201 | PPAACP + 3 MALACP + 6 NADPH → 6 NADP + C090ACP + 3 CO2 + 3 ACP | cell | - | - | -
R199 | ACCOA + ACP → ACACP + COA | cell | - | - | -
R202 | ACACP + 4 MALACP + 8 NADPH → 8 NADP + C100ACP + 4 CO2 + 4 ACP | cell | - | - | -
R200 | PPACOA + ACP → PPAACP + COA | cell | - | - | -
R203 | PPAACP + 4 MALACP + 8 NADPH → 8 NADP + C110ACP + 4 CO2 + 4 ACP | cell | - | - | -
R724 | ACP → a_4PPNTE + AACP | cell | - | - | -
R723 | COA + AACP → PAP + ACP | cell | - | - | -
R195 | PAP → PI + AMP | cell | - | - | -
R721 | a_4PPNTE + ATP → PPi + DPCOA | cell | - | - | -
R722 | DPCOA + ATP → ADP + COA | cell | - | - | -
R205 | PPAACP + 5 MALACP + 10 NADPH → 10 NADP + C130ACP + 5 CO2 + 5 ACP | cell | - | - | -
R207 | PPAACP + 6 MALACP + 12 NADPH → 12 NADP + C150ACP + 6 CO2 + 6 ACP | cell | - | - | -
R254 | GL3P + 0.052 C120ACP + 0.182 C140ACP + 0.05 C150ACP + 0.39 C160ACP + 0.24 C161ACP + 0.01 C180ACP + 0.076 C181ACP → AGL3P + ACP | cell | - | - | -
R255 | AGL3P + 0.052 C120ACP + 0.182 C140ACP + 0.05 C150ACP + 0.39 C160ACP + 0.24 C161ACP + 0.01 C180ACP + 0.076 C181ACP → PA + ACP | cell | - | - | -
R259 | PA + CTP ⇌ CDPDG + PPi | cell | - | - | -
R260 | CDPDG + SER ⇌ CMP + PS | cell | - | - | -
R261 | PS → a_2AG3PS + 0.052 C120 + 0.182 C140 + 0.05 C150 + 0.39 C160 + 0.24 C161 + 0.01 C180 + 0.076 C181 | cell | - | - | -
R218 | C120 + 6 COA + 5 FAD + 5 NAD + ATP → 6 ACCOA + 5 FADH2 + 5 NADH + AMP + PPi | cell | - | - | -
R129 | ACCOA + PI ⇌ ACETYLP + COA | cell | - | - | -
R132 | ACETYLP + ADP ⇌ AC + ATP | cell | - | - | -
R447 | OAHSER + CYS ⇌ LLCT + AC | cell | - | - | -
R821 | AC ⇌ ACxt + Hxt | cell | - | - | -
R183 | ADP + PI + 4 Hxt ⇌ ATP | cell | - | - | -
R811 | GLUCxt + Hxt → GLUC | cell | - | - | -
R051 | GLUC + ATP → D6PGC + ADP | cell | - | - | -
R038 | D6PGC + NADP → NADPH + CO2 + RL5P | cell | - | - | -
R039 | RL5P ⇌ X5P | cell | - | - | -
R043 | R5P + X5P ⇌ G3P + S7P | cell | - | - | -
R225 | PYR + G3P → DX5P + CO2 | cell | - | - | -
R226 | DX5P + NADPH → MDE4P + NADP | cell | - | - | -
R227 | MDE4P + CTP → CDPMDE + PPi | cell | - | - | -
R228 | CDPMDE + ATP → a_2PCDPMDE + ADP | cell | - | - | -
R229 | a_2PCDPMDE → MDECPP + CMP | cell | - | - | -
R230 | MDECPP + NADH → NAD + HMB4PP | cell | - | - | -
R231 | HMB4PP + NADH → NAD + IPP | cell | - | - | -
R232 | IPP ⇌ DMPP | cell | - | - | -
R233 | DMPP + IPP → GPP + PPi | cell | - | - | -
R234 | GPP + IPP → FPP + PPi | cell | - | - | -
R236 | FPP + IPP → GGPP + PPi | cell | - | - | -
R237 | GGPP + IPP → PPPP + PPi | cell | - | - | -
R238 | PPPP + IPP → HPPP + PPi | cell | - | - | -
R239 | HPPP + IPP → HEPPP + PPi | cell | - | - | -
R240 | HEPPP + IPP → OPP + PPi | cell | - | - | -
R785 | OPP + a_4HB → a_3OP4HB + PPi | cell | - | - | -
R786 | a_3OP4HB → a_2OPP + CO2 | cell | - | - | -
R787 | a_2OPP + O2 + NADPH → a_2OP6HP + NADP | cell | - | - | -
R788 | a_2OP6HP + SAM → a_2OP6MP + SAH | cell | - | - | -
R789 | a_2OP6MP + O2 + NADPH → a_2OP6M14BQ + NADP | cell | - | - | -
R790 | a_2OP6M14BQ + SAM → a_2OP3M6M14BQ + SAH | cell | - | - | -
R791 | a_2OP3M6M14BQ + O2 + NADPH → a_2OP3M5H6M14BQ + NADP | cell | - | - | -
R792 | a_2OP3M5H6M14BQ + SAM → UQ + SAH | cell | - | - | -
R177 | NADH + UQ → NAD + UQH2 | cell | - | - | -
R181 | UQH2 + 0.5 O2 → UQ + 2 Hxt | cell | - | - | -
R813 | MELIxt + Hxt → MELI | cell | - | - | -
R074 | MELI → GLC + GLAC | cell | - | - | -
R067 | GLAC + ATP → GAL1P + ADP | cell | - | - | -
R068 | UDPG + GAL1P ⇌ G1P + UDPGAL | cell | - | - | -
R006 | G6P ⇌ G1P | cell | - | - | -
R071 | G1P + UTP ⇌ UDPG + PPi | cell | - | - | -
R058 | UDPG + 2 NAD ⇌ UDPGLUC + 2 NADH | cell | - | - | -
R069 | UDPG ⇌ UDPGAL | cell | - | - | -
R070 | UTP + GAL1P ⇌ PPi + UDPGAL | cell | - | - | -
R124 | UDPGAL + 2 NAD → UDPDGALAC + 2 NADH | cell | - | - | -
R649 | 1.149 UDPG + 0.09 F6P + 0.387 ADPHEP + 0.142 UDPNAG → LPS + 1.291 UDP + 0.09 PI + 0.387 ADP | cell | - | - | -
R089 | ATP + G1P → PPi + ADPG | cell | - | - | -
R090 | ADPG → ADP + GLYCOGEN | cell | - | - | -
R091 | GLYCOGEN + PI → G1P | cell | - | - | -
R092 | MLTPT + PI ⇌ G1P + MLTTTR | cell | - | - | -
R093 | MLTHX + PI ⇌ G1P + MLTPT | cell | - | - | -
R094 | MLTHPT + PI ⇌ G1P + MLTHX | cell | - | - | -
R098 | MLT + MLTHX → GLC + MLTHPT | cell | - | - | -
R001 | GLC ⇌ bDGLC | cell | - | - | -
R082 | a_3KL ⇌ a_3KBDG + bDGLC | cell | - | - | -
R084 | a_3KBDG + NADP ⇌ bGLAC + NADPH | cell | - | - | -
R097 | MLT + MLTPT → GLC + MLTHX | cell | - | - | -
R096 | MLT + MLTTTR → GLC + MLTPT | cell | - | - | -
R075 | EPM ⇌ MAN + GLAC | cell | - | - | -
R076 | GGL ⇌ GL + GLAC | cell | - | - | -
R243 | T3 + NADH ⇌ GL + NAD | cell | - | - | -
R244 | T3 + NADPH ⇌ GL + NADP | cell | - | - | -
R245 | GL + ATP → GL3P + ADP | cell | - | - | -
R253 | GL3P + ACOA → a_2AGL3P + COA | cell | - | - | -
R265 | CDPDG + GL3P ⇌ CMP + PGP | cell | - | - | -
R266 | PGP → PI + PG | cell | - | - | -
R267 | CDPDG + PG → CMP + CL | cell | - | - | -
R804 | 0.155 a_2AG3PE + 0.908 PE + 0.268 PG → PHOSPHOLIPID | cell | - | - | -
R836 | GL3Pxt + PI ⇌ GL3P + PIxt | cell | - | - | -
R849 | PIxt + Hxt ⇌ PI | cell | - | - | -
R850 | PIxt + 3 Naxt ⇌ PI + 3 Na | cell | - | - | -
R841 | Naxt ⇌ Na + Hxt | cell | - | - | -
R822 | AKGxt + Hxt → AKG | cell | - | - | -
R151 | bALA + AKG ⇌ a_3OPP + GLU | cell | - | - | -
R173 | GABA + AKG ⇌ SUCCSA + GLU | cell | - | - | -
R396 | GLU + NH3 + ATP → GLN + ADP + PI | cell | - | - | -
R104 | F6P + GLN → GLU + GA6P | cell | - | - | -
R105 | GA6P → NH3 + F6P | cell | - | - | -
R061 | MAN6P ⇌ F6P | cell | - | - | -
R107 | GA6P ⇌ GA1P | cell | - | - | -
R398 | GLU → GABA + CO2 | cell | - | - | -
R400 | ATP + GLU + CYS → ADP + PI + GCYS | cell | - | - | -
R403 | ATP + GCYS + GLY → ADP + PI + RGT | cell | - | - | -
R143 | RGT + MTG ⇌ LTG | cell | - | - | -
R144 | LTG → RGT + LAC | cell | - | - | -
R128 | PYR + NADH ⇌ LAC + NAD | cell | - | - | -
R404 | NAD + 2 RGT ⇌ OGT + NADH | cell | - | - | -
R405 | NADP + 2 RGT ⇌ OGT + NADPH | cell | - | - | -
R630 | RGT → CYSGLY + GLU | cell | - | - | -
R629 | CYSGLY → CYS + GLY | cell | - | - | -
R444 | CYS + OSLHSER → LLCT + SUCC | cell | - | - | -
R450 | LLCT → HCYS + PYR + NH3 | cell | - | - | -
R451 | HCYS + MTHF ⇌ THF + MET | cell | - | - | -
R454 | ATP + MET + TRNAMET → AMP + PPi + METTRNA | cell | - | - | -
R455 | METTRNA + FTHF → THF + FMETTRNA | cell | - | - | -
R148 | THF + Formate + ATP → ADP + PI + FTHF | cell | - | - | -
R271 | GAR + FTHF → FGAR + THF | cell | - | - | -
R272 | FGAR + ATP + GLN → FGAM + GLU + ADP + PI | cell | - | - | -
R273 | FGAM + ATP → AIR + ADP + PI | cell | - | - | -
R274 | AIR + CO2 + ATP → CAIR + ADP + PI | cell | - | - | -
R275 | CAIR + ATP + ASP ⇌ SAICAR + ADP + PI | cell | - | - | -
R276 | SAICAR ⇌ AICAR + FUM | cell | - | - | -
R277 | AICAR + FTHF ⇌ PRFICA + THF | cell | - | - | -
R278 | PRFICA ⇌ IMP | cell | - | - | -
R279 | IMP + GTP + ASP → ASUC + GDP + PI | cell | - | - | -
R280 | ASUC ⇌ FUM + AMP | cell | - | - | -
R033 | FUM ⇌ MAL | cell | - | - | -
R136 | MAL + NAD ⇌ PYR + CO2 + NADH | cell | - | - | -
R127 | ATP + PYR → AMP + PEP + PI | cell | - | - | -
R641 | PEP + A5P → KDOP + PI | cell | - | - | -
R642 | KDOP → KDO + PI | cell | - | - | -
R643 | KDO + CTP → PPi + CMPKDO | cell | - | - | -
R637 | LIPIV + CMPKDO → KDOLIPIV + CMP | cell | - | - | -
R638 | KDOLIPIV + CMPKDO → K2LIPIV + CMP | cell | - | - | -
R639 | C120ACP + K2LIPIV → LK2LIPIV + ACP | cell | - | - | -
R640 | C140ACP + LK2LIPIV → K2LIPA + ACP | cell | - | - | -
R809 | FRUxt + PEP → F1P + PYR | cell | - | - | -
R059 | F1P + ATP → FDP + ADP | cell | - | - | -
R060 | F1P → DHAP + T3 | cell | - | - | -
R142 | DHAP → MTG + PI | cell | - | - | -
R442 | MTG + NADPH → HAC + NADP | cell | - | - | -
R248 | DHAP + NADH → GL3P + NAD | cell | - | - | -
R249 | DHAP + NADPH → GL3P + NADP | cell | - | - | -
R697 | IASP + DHAP → QA + PI | cell | - | - | -
R698 | QA + PRPP → NACN + CO2 + PPi | cell | - | - | -
R678 | NACN + DMB → NAC + N15PADRDMB | cell | - | - | -
R780 | N15PADRDMB → ARBZ + PI | cell | - | - | -
R781 | AGDPCBA + ARBZ → CBCO + GMP | cell | - | - | -
R283 | GMP + NADPH → IMP + NH3 + NADP | cell | - | - | -
R281 | IMP + NAD → XMP + NADH | cell | - | - | -
R282 | XMP + ATP + GLN → GMP + GLU + AMP + PPi | cell | - | - | -
R401 | TRNAGLU + GLU + ATP → GLUTRNAGLU + PPi + AMP | cell | - | - | -
R406 | OA + GLU ⇌ ASP + AKG | cell | - | - | -
R397 | GLN + AKG + NADPH → 2 GLU + NADP | cell | - | - | -
R412 | PYR + GLU ⇌ AKG + ALA | cell | - | - | -
R465 | CYSTEATE + AKG ⇌ a_3SPYR + GLU | cell | - | - | -
R422 | PHP + GLU → AKG + a_3PSER | cell | - | - | -
R466 | a_3SLALA + AKG → a_3SFPYR + GLU | cell | - | - | -
R439 | GLU + ASPSA → AKG + a_24DAB | cell | - | - | -
R486 | OIVAL + GLU ⇌ AKG + VAL | cell | - | - | -
R491 | a_3MOP + GLU ⇌ AKG + ILE | cell | - | - | -
R496 | a_4MOP + GLU ⇌ AKG + LEU | cell | - | - | -
R530 | E4HGLU + AKG → HYDROXYAKG + GLU | cell | - | - | -
R467 | MPYR + GLU → CYS + AKG | cell | - | - | -
R555 | AKG + TYR ⇌ a_4HPP + GLU | cell | - | - | -
R504 | SAOPIM + GLU → SDAPIM + AKG | cell | - | - | -
R559 | PHE + AKG ⇌ PHPYR + GLU | cell | - | - | -
R544 | IMACP + GLU → AKG + HISOLP | cell | - | - | -
R609 | TR + AKG + O2 → H2SO3 + AAA + SUCC + CO2 | cell | - | - | -
R194 | H2SO3 + 3 NADPH → H2S + 3 NADP | cell | - | - | -
R445 | OSLHSER + H2S → HCYS + SUCC | cell | - | - | -
R452 | a_5MTGLU + HCYS → TGLU + MET | cell | - | - | -
R456 | MET + ATP → PPi + PI + SAM | cell | - | - | -
R801 | 1.521 ALA + 0.384 ARG + 0.438 ASN + 0.438 ASP + 0.108 CYS + 0.645 GLN + 0.645 GLU + 1.002 GLY + 0.196 HIS + 0.479 ILE + 0.673 LEU + 0.373 LYS + 0.126 MET + 0.283 PHE + 0.392 PRO + 0.407 SER + 0.5 THR + 0.109 TRP + 0.115 TYR + 0.712 VAL + 40 ATP → 40 ADP + 40 PI + Protein | cell | - | - | -
R898 | MET + Hxt ⇌ METxt | cell | - | - | -
R899 | METxt + ATP → MET + ADP + PI | cell | - | - | -
R900 | METxt + Hxt → MET | cell | - | - | -
R453 | SRLH ⇌ RIB + HCYS | cell | - | - | -
R041 | RIB + ATP → R5P + ADP | cell | - | - | -
R040 | RL5P ⇌ R5P | cell | - | - | -
R042 | R1P ⇌ R5P | cell | - | - | -
R268 | R5P + ATP ⇌ PRPP + AMP | cell | - | - | -
R269 | PRPP + GLN → PRAM + PPi + GLU | cell | - | - | -
R588 | a_4HPP + GLU → AKG + TYR | cell | - | - | -
R611 | PPYR + GLU ⇌ a_2A3PP + AKG | cell | - | - | -
R681 | OHB + GLU ⇌ PHT + AKG | cell | - | - | -
R793 | ICHOR + AKG → SHCHC + PYR + CO2 | cell | - | - | -
R137 | MAL + NADP ⇌ PYR + CO2 + NADPH | cell | - | - | -
R139 | ACCOA + Formate ⇌ COA + PYR | cell | - | - | -
R161 | a_3HB123TC ⇌ PYR + SUCC | cell | - | - | -
R163 | THMPP + PYR → a_2HETPP + CO2 | cell | - | - | -
R164 | a_2HETPP + PYR → ACLAC + THMPP | cell | - | - | -
R484 | ACLAC + NADPH → NADP + DHMVA | cell | - | - | -
R485 | DHMVA → OIVAL | cell | - | - | -
R487 | OIVAL + ALA → VAL + PYR | cell | - | - | -
R433 | SER ⇌ PYR + NH3 | cell | - | - | -
R458 | H2S + PYR + NH3 → CYS | cell | - | - | -
R469 | ATP + CYS + TRNACYS → AMP + PPi + CYSTRNACYS | cell | - | - | -
R719 | a_4PPNTO + CTP + CYS → CMP + PPi + a_4PPNCYS | cell | - | - | -
R720 | a_4PPNCYS → CO2 + a_4PPNTE | cell | - | - | -
R869 | CYS + Hxt ⇌ CYSxt | cell | - | - | -
R870 | CYSxt + ATP → CYS + ADP + PI | cell | - | - | -
R871 | CYSxt + Hxt → CYS | cell | - | - | -
R500 | ASPSA + PYR → DHDP | cell | - | - | -
R501 | DHDP + NADPH → NADP + TDHDP | cell | - | - | -
R503 | TDHDP + SUCCOA → SAOPIM + COA | cell | - | - | -
R502 | DHDP + NADH → NAD + TDHDP | cell | - | - | -
R531 | HYDROXYAKG ⇌ PYR + GLX | cell | - | - | -
R140 | ACCOA + GLX → MAL + COA | cell | - | - | -
R832 | MALxt + SUCC ⇌ MAL + SUCCxt | cell | - | - | -
R828 | FUMxt + SUCC ⇌ FUM + SUCCxt | cell | - | - | -
R190 | ASP ⇌ FUM + NH3 | cell | - | - | -
R604 | ARGSUCC ⇌ FUM + ARG | cell | - | - | -
R511 | ARG → CITR + NH3 | cell | - | - | -
R602 | ORN + CAP ⇌ CITR + PI | cell | - | - | -
R603 | CITR + ASP + ATP ⇌ AMP + PPi + ARGSUCC | cell | - | - | -
R512 | SUCCOA + ARG ⇌ COA + N2SUCCARG | cell | - | - | -
R513 | ATP + ARG + TRNAARG ⇌ AMP + PPi + ARGTRNAARG | cell | - | - | -
R516 | ARG → AGMATINE + CO2 | cell | - | - | -
R515 | AGMATINE → PTRC + Urea | cell | - | - | -
R534 | SAMA + PTRC → a_5MTA + SPRMD | cell | - | - | -
R536 | a_5MTA → AD + a_5MDR | cell | - | - | -
R306 | AD + PRPP → PPi + AMP | cell | - | - | -
R310 | AMP + PPi ⇌ AD + PRPP | cell | - | - | -
R312 | DA + PI ⇌ AD + DR1P | cell | - | - | -
R315 | AD + R1P ⇌ PI + ADN | cell | - | - | -
R288 | ADN → INS + NH3 | cell | - | - | -
R286 | ATP + INS ⇌ ADP + IMP | cell | - | - | -
R290 | IMP → INS + PI | cell | - | - | -
R314 | HYXN + R1P ⇌ INS + PI | cell | - | - | -
R457 | SAH ⇌ SRLH + AD | cell | - | - | -
R311 | DIN + PI ⇌ HYXN + DR1P | cell | - | - | -
R308 | HYXN + PRPP → PPi + IMP | cell | - | - | -
R305 | AICAR + PPi ⇌ a_5A4IC + PRPP | cell | - | - | -
R307 | GN + PRPP → PPi + GMP | cell | - | - | -
R287 | ATP + GSN ⇌ ADP + GMP | cell | - | - | -
R293 | GMP → GSN + PI | cell | - | - | -
R316 | GN + R1P ⇌ PI + GSN | cell | - | - | -
R324 | GMP + ATP ⇌ GDP + ADP | cell | - | - | -
R332 | GMP + PPi ⇌ GN + PRPP | cell | - | - | -
R309 | XAN + PRPP → PPi + XMP | cell | - | - | -
R292 | XMP → XTSINE + PI | cell | - | - | -
R317 | XAN + R1P ⇌ PI + XTSINE | cell | - | - | -
R333 | XMP + PPi ⇌ XAN + PRPP | cell | - | - | -
R538 | PRPP + ATP → PPi + PRBATP | cell | - | - | -
R539 | PRBATP → PPi + PRBAMP | cell | - | - | -
R540 | PRBAMP → PRFP | cell | - | - | -
R541 | PRFP → PRLP | cell | - | - | -
R542 | PRLP + GLN → GLU + AICAR + DIMGP | cell | - | - | -
R543 | DIMGP → IMACP | cell | - | - | -
R592 | GLU + ATP → ADP + GLUP | cell | - | - | -
R593 | GLUP + NADPH → NADP + PI + GLUGSAL | cell | - | - | -
R521 | GLUGSAL + NAD → NADH + GLU | cell | - | - | -
R597 | GLU + ACCOA → COA + NAGLU | cell | - | - | -
R598 | NAGLU + ATP → ADP + NAGLUP | cell | - | - | -
R599 | NAGLUP + NADPH → NADP + PI + NAGLUS | cell | - | - | -
R600 | NAGLUS + GLU → AKG + NAORN | cell | - | - | -
R601 | NAORN → AC + ORN | cell | - | - | -
R514 | ORN → PTRC + CO2 | cell | - | - | -
R925 | PTRCxt + ORN ⇌ PTRC + ORNxt | cell | - | - | -
R924 | ORNxt + ATP → ORN + ADP + PI | cell | - | - | -
R626 | DGLU ⇌ GLU | cell | - | - | -
R740 | DHPT + ATP + GLU → ADP + PI + DHF | cell | - | - | -
R741 | DHF + NADPH → NADP + THF | cell | - | - | -
R424 | THF + SER ⇌ GLY + METTHF | cell | - | - | -
R270 | PRAM + ATP + GLY ⇌ GAR + ADP + PI | cell | - | - | -
R751 | GAR + METHF → FGAR + THF | cell | - | - | -
R429 | THF + SAP → METTHF + NH3 + DHLIPOYLPROTEIN | cell | - | - | -
R431 | DHLIPOYLPROTEIN + NAD → NADH + LIPOYLPROTEIN | cell | - | - | -
R430 | GLY + LIPOYLPROTEIN → SAP + CO2 | cell | - | - | -
R184 | METTHF + NH3 + CO2 + NADH → GLY + THF + NAD | cell | - | - | -
R425 | THR ⇌ GLY + ACAL | cell | - | - | -
R023 | ACAL + NADH ⇌ ETH + NAD | cell | - | - | -
R145 | ACAL + COA + NAD ⇌ ACCOA + NADH | cell | - | - | -
R141 | 2 ACCOA → COA + AACCOA | cell | - | - | -
R165 | a_3HBCOA + NAD ⇌ AACCOA + NADH | cell | - | - | -
R166 | R3HBCOA + NADP ⇌ AACCOA + NADPH | cell | - | - | -
R197 | ACCOA + ATP + CO2 → MALCOA + ADP + PI | cell | - | - | -
R427 | ACCOA + GLY ⇌ COA + a_2A3OB | cell | - | - | -
R460 | SER + ACCOA ⇌ COA + ASER | cell | - | - | -
R461 | ASER + H2S → CYS + AC | cell | - | - | -
R463 | ASER + HO3S2 + RTHIO → CYS + H2SO3 + OTHIO + AC | cell | - | - | -
R353 | OTHIO + NADPH → RTHIO + NADP | cell | - | - | -
R193 | PAPS + RTHIO → OTHIO + H2SO3 + PAP | cell | - | - | -
R322 | ADP + RTHIO → dADP + OTHIO | cell | - | - | -
R326 | GDP + RTHIO → dGDP + OTHIO | cell | - | - | -
R302 | dGMP + ATP ⇌ dGDP + ADP | cell | - | - | -
R327 | dGDP + ATP ⇌ dGTP + ADP | cell | - | - | -
R372 | dGTP + CYTD → dGDP + CMP | cell | - | - | -
R373 | dGTP + URI → dGDP + UMP | cell | - | - | -
R329 | ATP + RTHIO → dATP + OTHIO | cell | - | - | -
R330 | GTP + RTHIO → dGTP + OTHIO | cell | - | - | -
R347 | CDP + RTHIO → dCDP + OTHIO | cell | - | - | -
R348 | dCDP + ATP ⇌ dCTP + ADP | cell | - | - | -
R370 | dCTP + CYTD → dCDP + CMP | cell | - | - | -
R354 | dCMP + ATP ⇌ ADP + dCDP | cell | - | - | -
R371 | dCTP + URI → dCDP + UMP | cell | - | - | -
R362 | UDP + RTHIO → OTHIO + dUDP | cell | - | - | -
R361 | dUDP + ATP ⇌ dUTP + ADP | cell | - | - | -
R376 | dUTP + CYTD → dUDP + CMP | cell | - | - | -
R365 | ATP + dUMP ⇌ ADP + dUDP | cell | - | - | -
R377 | dUTP + URI → dUDP + UMP | cell | - | - | -
R363 | UTP + RTHIO → dUTP + OTHIO | cell | - | - | -
R364 | CTP + RTHIO → dCTP + OTHIO | cell | - | - | -
R449 | OAHSER + HO3S2 + RTHIO → HCYS + H2SO3 + OTHIO + AC | cell | - | - | -
R464 | ASER + HO3S2 → SSLCYS + AC | cell | - | - | -
R620 | ASER + SELD → SCYS + AC | cell | - | - | -
R614 | OPHSER + SCYS → SLLCT + PI | cell | - | - | -
R617 | SLLCT → SHCYS + NH3 + PYR | cell | - | - | -
R612 | a_2AEP + PYR ⇌ PPAC + ALA | cell | - | - | -
R408 | ATP + ALA + TRNAALA ⇌ AMP + PPi + ALATRNA | cell | - | - | -
R610 | ALA + NAD → PYR + NH3 + NADH | cell | - | - | -
R712 | 2 PYR → ACLAC + CO2 | cell | - | - | -
R784 | CHOR ⇌ a_4HB + PYR | cell | - | - | -
R726 | ALA + CHCOA ⇌ CO2 + COA + AONA | cell | - | - | -
R727 | SAM + AONA ⇌ SAMOB + DANNA | cell | - | - | -
R728 | CO2 + DANNA + ATP ⇌ DTB + PI + ADP | cell | - | - | -
R729 | DTB + S → BT | cell | - | - | -
R730 | ATP + BT → PPi + B5AMP | cell | - | - | -
R731 | B5AMP + A_C → AMP + H_C | cell | - | - | -
R856 | ALA + Hxt ⇌ ALAxt | cell | - | - | -
R857 | ALAxt + ATP → ALA + ADP + PI | cell | - | - | -
R858 | ALAxt + Hxt → ALA | cell | - | - | -
R859 | ALAxt + Naxt → ALA + Na | cell | - | - | -
R842 | Na + 2 Hxt ⇌ Naxt | cell | - | - | -
R814 | MELIxt + Naxt → MELI + Na | cell | - | - | -
R843 | Na + 3 Hxt ⇌ Naxt | cell | - | - | -
R824 | CITxt + Naxt → CIT + Na | cell | - | - | -
R823 | CITxt ⇌ CIT | cell | - | - | -
R844 | 2 Na + 3 Hxt ⇌ 2 Naxt | cell | - | - | -
R827 | FUMxt + Naxt → FUM + Na | cell | - | - | -
R695 | ASP + FUM → IASP + SUCC | cell | - | - | -
R829 | ICITxt + Naxt → ICIT + Na | cell | - | - | -
R146 | ICIT → SUCC + GLX | cell | - | - | -
R831 | MALxt + Naxt → MAL + Na | cell | - | - | -
R835 | SUCCxt + Naxt → SUCC + Na | cell | - | - | -
R852 | SLFxt + Naxt → SLF + Na | cell | - | - | -
R191 | SLF + ATP → PPi + APS | cell | - | - | -
R192 | APS + ATP → ADP + PAPS | cell | - | - | -
R880 | GLUxt + Naxt → GLU + Na | cell | - | - | -
R747 | THF + ATP + GLU ⇌ ADP + PI + THFG | cell | - | - | -
R877 | GLU + Hxt ⇌ GLUxt | cell | - | - | -
R878 | GLUxt + ATP → GLU + ADP + PI | cell | - | - | -
R879 | GLUxt + Hxt → GLU | cell | - | - | -
R884 | GLYxt + Naxt → GLY + Na | cell | - | - | -
R426 | ATHR ⇌ GLY + ACAL | cell | - | - | -
R435 | THMNP + SER ⇌ MTHMNP + GLY | cell | - | - | -
R438 | ATP + GLY + TRNAGLY → AMP + PPi + GLYTRNAGLY | cell | - | - | -
R881 | GLY + Hxt ⇌ GLYxt | cell | - | - | -
R882 | GLYxt + ATP → GLY + ADP + PI | cell | - | - | -
R883 | GLYxt + Hxt → GLY | cell | - | - | -
R907 | PROxt + Naxt → PRO + Na | cell | - | - | -
R522 | PRO + FAD → P5C + FADH2 | cell | - | - | -
R519 | P5C + NAD → NADH + GLU | cell | - | - | -
R520 | P5C + NADP → NADPH + GLU | cell | - | - | -
R594 | GLUGSAL ⇌ P5C | cell | - | - | -
R595 | P5C + NADPH ⇌ PRO + NADP | cell | - | - | -
R523 | ATP + PRO + TRNAPRO → AMP + PPi + PROTRNAPRO | cell | - | - | -
R596 | PRO + NAD ⇌ P5C + NADH | cell | - | - | -
R904 | PRO + Hxt ⇌ PROxt | cell | - | - | -